SHR3 (SGD:S000002371)
GO-CAM causal activity model. Organism: Saccharomyces cerevisiae S288C.

Annotated activities:
- SHR3 acts in COPII-coated vesicle budding [PMID 10564255]
- SHR3 acts in protein folding [PMID 15623581]
- SHR3 has protein carrier activity; primary input GAP1 [PMID 10564255]
Other statements:
- SHR3 (located in endoplasmic reticulum membrane) [PMID 1423607]
- SHR3 (located in endoplasmic reticulum membrane) [PMID 15623581]
- SHR3 (located in endoplasmic reticulum) [PMID 26928762]
- SHR3 (located in mating projection tip) [PMID 19053807]